Pathway: heme O biosynthesis
Organism: Shewanella oneidensis (strain ATCC 700550 / JCM 31522 / CIP 106686 / LMG 19005 / NCIMB 14063 / MR-1)

Class: Porphyrin-containing compound metabolism

Sub-pathway: heme O from protoheme
Step 1 of 1: Protoheme IX farnesyltransferase, gene cyoE (SO_4614), UniProt Q8E8P7, EC 2.5.1.141
  heme b + (2E,6E)-farnesyl diphosphate + H2O = Fe(II)-heme o + diphosphate [RHEA:28070]
  Location: Cell inner membrane; Multi-pass membrane protein
  Evidence for the pathway: by sequence model
